lead chloride
Danio rerio, Comparative Toxicogenomics Database, MeSH C029891

Lead chloride results in increased expression of mRNA:
- gstp1.2, hsp70.3, hsp70l, prdx1, slc16a9a, slc2a5 (PMID 17961207)
- havcr1, pax2a (PMID 32818823)

Interactions in context:
- [Cadmium Chloride co-treated with sodium arsenite co-treated with Vanadium co-treated with lead chloride] results in increased expression of PAX2A mRNA (PMID 32818823)
- [Cadmium Chloride co-treated with Vanadium co-treated with lead chloride] results in increased expression of PAX2A mRNA (PMID 32818823)
- [Glyphosate co-treated with Cadmium Chloride co-treated with sodium arsenite co-treated with Vanadium co-treated with lead chloride] results in increased expression of PAX2A mRNA (PMID 32818823)
- [lead chloride results in increased abundance of Lead] which results in increased expression of TXN mRNA (PMID 31310794)

Effects on cell and tissue processes:
- [Cadmium Chloride co-treated with sodium arsenite co-treated with Vanadium co-treated with lead chloride] results in increased aerobic respiration, in Embryo, Nonmammalian, Mitochondria (PMID 32818823)
- [Cadmium Chloride co-treated with Vanadium co-treated with lead chloride] results in increased aerobic respiration, in Embryo, Nonmammalian, Mitochondria (PMID 32818823)
